Reaction class: Z-Z:*-C1a:C1a+O1a+O1a-C1a+O0+O1a
KEGG reaction class RC02363 (atom-type changes at the reaction centre, the different atoms and the matched atoms)

## Substrate-product pairs
Methanearsonous acid / Cacodylate

## Reactions
S-Adenosyl-L-methionine + Methanearsonous acid <=> S-Adenosyl-L-homocysteine + Cacodylate (R05756)
